SynGO synapse annotation of Gria2
GO-CAM causal activity model. Organism: Rattus norvegicus.
Rationale: Characterisation of GluR2 subunit in out-side out patches of oocytes overexpressing GluR2. rule: NAS_MFCC-BP rationale: Protein has ligand-gated ion channel receptor activity and is localized in the presynaptic membrane (shown with high-resolution technique). The inference to term ligand-gated ion channel activity involved in regulation of presynaptic membrane potential (GO:0099507) is trivial and non-controversial. Pinf_CC: [P19491] SyNGO ID 1194 (PMID:28057533, EM) [P19491] SyNGO ID 1206 (PMID:15610164, EM). Experimental description: The rat wild-type GluR2 flip and GluR2 flop cDNAs were kind gifts from Drs. Jim Boulter, Stephan F. Heinemann, and Michael Hollmann (Salk Institute, La Jolla, CA)
Gene products: Gria2

Annotated activities:
1. ligand-gated monoatomic ion channel activity involved in regulation of presynaptic membrane potential, enabled by Gria2 [PMID 10704491]